7,8-dihydroneopterin triphosphate biosynthesis in Streptococcus pyogenes serotype M49 (strain NZ131)

Class: Cofactor biosynthesis

Sub-pathway: 7,8-dihydroneopterin triphosphate from GTP
Step 1 of 1: GTP cyclohydrolase 1, gene folE (Spy49_0852), UniProt B5XLE8, EC 3.5.4.16
  GTP + H2O = 7,8-dihydroneopterin 3'-triphosphate + formate + H(+) [RHEA:17473]
  Evidence for the pathway: by sequence model
